Pathway figure: Duck RIG-I-like receptor (RLR) family signaling pathway
Paper: Innate Immune Responses to Avian Influenza Viruses in Ducks and Chickens. Danyel Evseev, et al. Vet Sci. 2019 Mar;6(1):5. PMC6466002, F2
Automatic matches of the figure's words to Homo sapiens gene names (unchecked): TRIM25, OASL, MAVS, IRF7

Caption: Duck RIG-I-like receptor (RLR) family signaling pathway. The duck RLR family consists of three cytoplasmic receptors: RIG-I, MDA5, and LGP2. RIG-I and MDA5 detect viral RNA species and initiate interferon signaling. LGP2 does not possess a signaling domain and may act as a positive or negative regulator of the other two. RIG-I recognizes 5′-triphosphorylated RNA “panhandle” structures formed by the complementary ends of each influenza genome segment. MDA5 recognizes long double-stranded RNA. Ligand recognition leads to oligomerization of the receptors and releases the N-terminal caspase activation and recruitment domains (CARD) domains (shown as yellow rectangles) from repression by the C-terminal regulatory domain. Cytoplasmic zinc-finger antiviral protein (ZAP) protein may interact directly with RIG-I to stabilize RNA-bound tetramers. Short K-63-linked polyubiquitin chains synthesized by tripartite motif-containing protein 25 (TRIM25) stabilize the RIG-I CARD domain oligomers, which interact with similar CARD domains on mitochondrial MAVS. Duck Riplet appears to be missing its catalytic domain and likely cannot synthesize polyubiquitin chains. 2′-5′-oligoadenylate synthase-like protein (OASL) may stabilize RIG-I CARD domain oligomers with its own C-terminal ubiquitin-like domains in the absence of TRIM25-mediated ubiquitination. Activation of MAVS proteins leads them to multimerize in turn, and to serve as an assembly platform for a kinase cascade, which terminates in the phosphorylation of the transcription factor IRF7. A unique duck TRIM gene, TRIM27-L, promotes RIG-I signaling through an undefined interaction downstream of MAVS. Phosphorylated IRF7 dimerizes and is translocated to the nucleus where it initiates transcription of type I and type III interferon and interferon-stimulated genes. The expressed interferon is secreted to induce an antiviral state in the neighbouring cells and can also amplify RLR signaling in a positive feedback loop, since the pathway components are themselves interferon-inducible. RIG-I signaling activates stimulator of interferon gene (STING), an adaptor protein involved in sensing DNA viruses, which cross-talks with the RIG-I pathway. STING activation, in turn, prolongs the type I IFN response.
